Curated chemical-gene interactions, Comparative Toxicogenomics Database
Organism: organism not stated

The compound results in increased expression of protein:
- FOS, FOSB, FOSL1, FOSL2 (PMID 18355967)
- ICAM1, PECAM1, VCAM1 (PMID 9666272)
- BDNF, NTRK2 (PMID 20947769)
- IL10, TNF (PMID 18719314)

The compound results in increased activity of protein:
- OPRK1 (PMID 17532787)
- SIGMAR1 (PMID 16204638)

The compound results in decreased activity of protein:
- BCHE (PMID 12019200)

The compound affects the expression of:
- CCNA2 (PMID 20948987)

The compound results in increased phosphorylation of protein:
- GRIA1 (PMID 17596442)

The compound affects the expression of protein:
- HOMER1 (PMID 16160706)

The compound results in increased expression of mRNA:
- PDYN (PMID 16339038)

The compound affects the secretion of protein:
- POMC (PMID 18176854)

The compound binds to protein:
- SLC6A3 (PMID 9435903)

Interactions in context:
- AGT protein alternative form affects the susceptibility to the compound (PMID 1646895)
- CES2 protein affects the metabolism of the compound (PMID 19710369)
- CES2 protein mutant form affects the metabolism of the compound (PMID 19710369)
- the compound inhibits the reaction [gamma-Aminobutyric Acid results in increased activity of [GABRA1 protein binds to GABRB2 protein binds to GABRG2 protein]] (PMID 32209479)
- Cannabidiol inhibits the reaction [the compound inhibits the reaction [Glycine results in increased activity of GLRA1 protein]] (PMID 32209479)
- the compound inhibits the reaction [Glycine results in increased activity of GLRA1 protein] (PMID 32209479)
- Dronabinol inhibits the reaction [the compound inhibits the reaction [Glycine results in increased activity of GLRA1 protein]] (PMID 32209479)
- the compound inhibits the reaction [Serotonin results in increased activity of HTR3A protein] (PMID 32209479)
- MAPK1 protein affects the susceptibility to the compound (PMID 10620750)
- MAPK11 protein affects the susceptibility to the compound (PMID 10620750)
- MAPK14 protein affects the susceptibility to the compound (PMID 10620750)
- MAPK3 protein affects the susceptibility to the compound (PMID 10620750)
- the compound inhibits the reaction [(1R-(exo,exo))-3-(4-fluorophenyl)-8-methyl-8- azabicyclo(3.2.1)octane-2-carboxylic acid, methyl ester binds to SLC6A3 protein] (PMID 23933243)

Effects on cell and tissue processes:
- FAAH protein inhibits the reaction [the compound results in increased cell death], in Hippocampus (PMID 25933444)
- the compound affects cell differentiation, in Neurons, Stem Cells (PMID 20948987)
- the compound results in decreased cell population proliferation, in Neurons, Stem Cells (PMID 20948987)
- the compound results in decreased chemical synaptic transmission, in Nucleus Accumbens (PMID 9742166)
- the compound results in increased vasoconstriction, in Arterioles (PMID 1646895)
- the compound results in increased vasoconstriction, in Coronary Vessels (PMID 12215047)
- the compound results in increased vasoconstriction, in Cardiovascular System (PMID 10854839)
- Enalaprilat inhibits the reaction [the compound results in increased vasoconstriction], in Arterioles (PMID 1646895)
- Nitrendipine inhibits the reaction [the compound results in increased vasoconstriction], in Arterioles (PMID 1646895)

Compound: Cocaine (MeSH D003042)
